Organism: Legionella pneumophila (strain Paris)

Sub-pathway: succinate from succinyl-CoA (ligase route)
Step 1 of 1: Succinate--CoA ligase [ADP-forming] subunit beta, gene sucC (lpp0599), UniProt Q5X7K6, EC 6.2.1.5
  succinyl-CoA + ADP + phosphate => succinate + ATP + CoA [RHEA:17661]
  succinyl-CoA + GDP + phosphate => GTP + succinate + CoA [RHEA:22120]
  Cofactors: Mg(2+)
  Function: Succinyl-CoA synthetase functions in the citric acid cycle (TCA), coupling the hydrolysis of succinyl-CoA to the synthesis of either ATP or GTP and thus represents the only step of substrate-level phosphorylation in the TCA. The beta subunit provides nucleotide specificity of the enzyme and binds the substrate succinate, while the binding sites for coenzyme A and phosphate are found in the alpha subunit.
  Evidence for the pathway: by sequence model

Pathway: tricarboxylic acid cycle (carbohydrate metabolism) in Legionella pneumophila (strain Paris).
